MNXR116521: russellysin

Reaction: Protein C + H2O = an activated protein C
Not balanced or not checked.
EC numbers: 3.4.24.58 (russellysin)

The same reaction in each source database:
- MetaCyc RXN-10792: H2O + a protein C => an activated protein C
